Relations of Homo sapiens POU2AF3 in Comparative Toxicogenomics Database, through Pathway Commons

POU2AF3 is affected by 2,3,7,8-tetrachlorodibenzodioxine [PMID 21632981]; N(alpha)-methyl-L-tryptophan [PMID 31054353]; S-(1,2-dichlorovinyl)-L-cysteine [PMID 35811015]; aldehyde [PMID 25014914]; all-trans-retinoic acid [PMID 23724009]; benzo[a]pyrene [PMID 27901495]; butanal [PMID 26079696]; calcitriol [PMID 21592394]; copper(II) sulfate [PMID 19549813]; cyclosporin A [PMID 25562108, 27989131]; hydrogen peroxide [PMID 20044591]; lipopolysaccharide [PMID 35811015]; methyl methanesulfonate [PMID 23649840]; nickel atom [PMID 24768652, 25583101]; pentanal [PMID 26079696]; propanal [PMID 26079696]; quercetin [PMID 21632981]; silicon dioxide [PMID 25895662]; testosterone [PMID 21592394]; urethane [PMID 28818685]; valproic acid [PMID 23179753, 25979313, 29154799].